MNXR191994: mannitol:NAD+ 1-oxidoreductase

Reaction: NADH (MNXM10) + alpha-D-mannopyranose (MNXM1364106) + H(+) (MNXM1) = D-mannitol (MNXM1104590) + NAD(+) (MNXM8)
Mass and charge balanced.
EC numbers: 1.1.1.255 (mannitol dehydrogenase)

The same reaction in each source database:
- ModelSEED rxn15658 (mannitol:NAD+ 1-oxidoreductase; R07135): NAD + D-Mannitol = NADH + H+ + alpha-D-Mannose
